# Fur regulon

Organism: Ruminococcus gnavus ATCC 29149
Source: RegPrecise 3
Regulator type: Transcription factor
Regulation mode: repressor
Size: 2 genes in 1 operons
Method: comparative genomics reconstruction; positions are relative to the first gene's start codon

Regulated operons:
- PF12672-PF00258. Sites: AATGAGAAAACTTCTCAAT at -95 (score 5.6); ATTGAGAATCATAATCATT at -32 (score 5.6). Genes: PF12672 (RUMGNA_03290): Protein of unknown function (DUF3793); PF00258 (RUMGNA_03289): Flavodoxins.

Biological process: Iron homeostasis
Effector: Iron ion, (Fe2+)
Regulator family: FUR
Regulator locus tag: RUMGNA_03679
Regulog: Fur - Clostridia-3
